Reaction: [thioredoxin]-dithiol + adenosine 5'-phosphosulfate = [thioredoxin]-disulfide + sulfite + AMP
Not balanced or not checked.
Compounds:
- [thioredoxin]-dithiol (MNXM1090213; rheaG:10698)
- adenosine 5'-phosphosulfate (MNXM1103086; chebi:58243), C10H12N5O10PS, charge -2, SMILES NC1=NC=NC2=C1N=CN2[C@@H]1O[C@H](COP(=O)([O-])OS(=O)(=O)[O-])[C@@H](O)[C@H]1O
- [thioredoxin]-disulfide (MNXM1090214; rheaG:10700)
- sulfite (MNXM726339; chebi:17359), O3S, charge -2, SMILES O=S([O-])[O-]
- AMP (MNXM728294; chebi:456215), C10H12N5O7P, charge -2, SMILES NC1=NC=NC2=C1N=CN2[C@@H]1O[C@H](COP(=O)([O-])[O-])[C@@H](O)[C@H]1O

The same reaction in each source database:
- Rhea: [thioredoxin]-disulfide + sulfite + AMP + 2 H(+) = adenosine 5'-phosphosulfate + [thioredoxin]-dithiol

Names: adenylyl-sulfate reductase (thioredoxin)
EC numbers: 1.8.4.10 (adenylyl-sulfate reductase (thioredoxin))
Source identifiers: Rhea 21976
MetaNetX MNXR166179
